acylcarnitine
Rattus norvegicus, Comparative Toxicogenomics Database, MeSH C116917

Effects on cell and tissue processes:
- [Thioacetamide affects carnitine metabolic process] which results in decreased abundance of acylcarnitine, in Liver (PMID 26222700)
- [Thioacetamide affects carnitine metabolic process] which results in increased abundance of acylcarnitine, in Serum (PMID 26222700)
- [Glyphosate results in decreased lipid homeostasis] which results in decreased abundance of acylcarnitine, in Serum (PMID 27916585)
- [1,2-bis(2,4,6-tribromophenoxy)ethane affects lipid metabolic process] which affects the abundance of acylcarnitine, in Serum (PMID 38969211)
- [bis(2-ethylhexyl) 2,3,4,5-tetrabromophthalate affects lipid metabolic process] which affects the abundance of acylcarnitine, in Serum (PMID 38969211)
- Plant Extracts promotes the reaction [[Sodium Fluoride affects metabolic process] which results in decreased abundance of acylcarnitine], in Serum (PMID 34089294)
- [Sodium Fluoride affects metabolic process] which results in decreased abundance of acylcarnitine, in Serum (PMID 34089294)
